MNXR171978: reaction in the MetaNetX namespace

Reaction: a 1-O-alkyl-2-acetyl-sn-glycero-3-phosphocholine (MNXM1105111) + H2O (WATER) = phosphocholine (MNXM229) + a 1-O-alkyl-2-acetyl-sn-glycerol (MNXM730083)
Not balanced or not checked.
Compounds:
- a 1-O-alkyl-2-acetyl-sn-glycero-3-phosphocholine (MNXM1105111; chebi:36707), C10H21NO7P*, charge 0, SMILES [*]OC[C@H](COP(=O)([O-])OCC[N+](C)(C)C)OC(C)=O
- H2O (WATER; mnx:WATER), H2O, charge 0, SMILES [H]O[H]
- phosphocholine (MNXM229; chebi:295975), C5H13NO4P, charge -1, SMILES C[N+](C)(C)CCOP(=O)([O-])[O-]
- a 1-O-alkyl-2-acetyl-sn-glycerol (MNXM730083; chebi:16291), C5H9O4*, charge 0, SMILES [*]OC[C@H](CO)OC(C)=O

The same reaction in each source database:
- Rhea 63380: a 1-O-alkyl-2-acetyl-sn-glycero-3-phosphocholine + H2O = a 1-O-alkyl-2-acetyl-sn-glycerol + phosphocholine + H(+)
